MNXR177806: 3-oxo-C87-trans-keto-mycolate reductase

Reaction: a 3-oxo-C87-trans-keto-mycolate-[pks13] (MNXM10092) = a C87-trans-keto-mycolate-[pks13] (MNXM10862)
Not balanced or not checked.
Compounds:
- a 3-oxo-C87-trans-keto-mycolate-[pks13] (MNXM10092; metacycM:3-oxo-C87-trans-keto-mycolate-pks13), C86H165O3*, charge 0, SMILES [*]C(=O)C(CCCCCCCCCCCCCCCCCCCCCCCCCC)C(=O)CCCCCCCCCCCCCCCCC1CC1C(C)CCCCCCCCCCCCCCCCC(=O)C(C)CCCCCCCCCCCCCCCCC
- a C87-trans-keto-mycolate-[pks13] (MNXM10862; metacycM:C87-trans-keto-mycolate-pks13), C86H167O3*, charge 0, SMILES [*]C(=O)C(CCCCCCCCCCCCCCCCCCCCCCCCCC)[C@H](O)CCCCCCCCCCCCCCCCC1CC1C(C)CCCCCCCCCCCCCCCCC(=O)C(C)CCCCCCCCCCCCCCCCC
EC numbers: 1.-.-.-

The same reaction in each source database:
- ModelSEED rxn26569 (3-oxo-C87-trans-keto-mycolate reductase; RXN1G-1530.c): 2 H+ + 3-oxo-C87-trans-keto-mycolate-pks13 = C87-trans-keto-mycolate-pks13
